# FAT4
Organism: Homo sapiens
Protein name: Protocadherin Fat 4

Receptors in cell-cell communication lists:
1. DCHS1 (Protocadherin-16): listed by Baccin 2019 (via LIANA), CellTalkDB, Cellinker (via LIANA), ConnectomeDB2025, EMBRACE (via LIANA), LIANA consensus, LRdb, NicheNet v1, NicheNet v2, OmniPath ligrecextra, Ramilowski 2015, connectomeDB2020, iTALK; secreted ligand; literature supported; predicted; PMID 24056717, 21303848, 28826487, 36797229
2. FZD1 (Frizzled-1): listed by NicheNet v1; predicted
3. RYK (Inactive tyrosine-protein kinase RYK): listed by NicheNet v1; predicted